An enzyme

Reaction:
Hydrolysis of proteins with broad specificity for peptide bonds, similar to those of papain and chymopapain

The enzyme described above: caricain
EC 3.4.22.30
Class: Hydrolases > Acting on peptide bonds (peptidases) > Cysteine endopeptidases
Also called: papaya peptidase A; papaya peptidase II; papaya proteinase; papaya proteinase III; papaya proteinase 3; proteinase omega; papaya proteinase A; chymopapain S; Pp

Comment:
From papaya plant, Carica papaya. In peptidase family C1 (papain family)

Orthologs:
caricain (K20739)

History:
EC 3.4.22.30 created 1992

References:
Schack P. Fractionation of proteolytic enzymes of dried papaya latex. Isolation and preliminary characterization of a new proteolytic enzyme. C R Trav Lab Carlsberg 36:67-83 (1967) PMID:6043136
Robinson GW. Isolation and characterization of papaya peptidase A from commercial chymopapain. Biochemistry 14:3695-700 (1975) PMID:240390
Polgar L. Problems of classification of papaya latex proteinases. Biochem J 221:555-6 (1984) PMID:6383350
Brocklehurst K et al. Fresh non-fruit latex of Carica papaya contains papain, multiple forms of chymopapain A and papaya proteinase omega. Biochem J 228:525-7 (1985) PMID:4015629
Zucker S et al. The proteolytic activities of chymopapain, papain, and papaya proteinase III. Biochim Biophys Acta 828:196-204 (1985) PMID:3919769
Dubois T et al. The thiol proteinases from the latex of Carica papaya L. II. The primary structure of proteinase omega. Biol Chem Hoppe Seyler 369:741-54 (1988) PMID:3063283
